BPTF (bromodomain PHD finger transcription factor)
Homo sapiens, CollecTRI

Content: signed transcription factor to target gene interactions collected from curated and text-mined resources

Targets with no sign in the literature, counted as activated by default (4):
- EN1 (engrailed homeobox 1): IntAct; PMID 14609955
- EN2 (engrailed homeobox 2): IntAct; PMID 14609955
- HOXC8 (homeobox C8): TRRUST; PMID 16728976
- MAZ (MYC associated zinc finger protein): ExTRI; PMID 10727212
